A lipid-related gene of Arabidopsis thaliana (LIPID MAPS Proteome Database).

EC Number: 3.1.4.46
Catalytic Activity: A glycerophosphodiester + H(2)O = an alcohol + sn-glycerol 3-phosphate. {ECO:0000250 UniProtKB:Q7Y208}.
Similarity: Belongs to the glycerophosphoryl diester phosphodiesterase family. {ECO:0000305}.
Similarity: Contains 2 GP-PDE domains. {ECO:0000255}.
Subcellular Location: Membrane {ECO:0000255}; Single-pass membrane protein {ECO:0000255}.
Tissue Specificity: Expressed in stems, flowers and siliques. {ECO:0000269 PubMed:21323773}.
GO function: glycerophosphodiester phosphodiesterase activity (IEA)
GO process: glycerol metabolic process (IEA); lipid metabolic process (IEA)
GO component: anchored component of membrane (TAS)
Domains: Glycerophosphoryl diester phosphodiesterase; PLC-like phosphodiesterase, TIM beta/alpha-barrel domain

Together, these records describe SVL3, glycerophosphodiester phosphodiesterase-like protein (Arabidopsis thaliana).